Melanoma and integrated Breast cancer pathway landscape
Pathway landscapes and epigenetic regulation in breast cancer and melanoma cell lines. Mariama El Baroudi, et al. Theor Biol Med Model. 2014;11(Suppl 1):S8-S8. PMC4108926, F2

Melanoma and integrated Breast cancer pathway landscape. The color node border indicates the common pathways among differentially expressed genes in two cancer cell lines: Green for down-regulated in both tumors; Dark red for up-regulated genes in both tumors; Blue for up/down-regulated in BC and down in melanoma; Yellow for down-regulated in BC and up/down-regulated genes in melanoma; Orange for up-regulated and down-regulated genes in BC and melanoma, respectively and pink color for down-regulated and up-regulated genes in melanoma and BC, respectively. A) Enriched pathways among down- regulated genes in melanoma. B) Enriched pathways among up-regulated genes in melanoma.

Possible Homo sapiens genes, matched automatically to the figure's text: FAS, ATM, TES, ME1
